GIC2 (SGD:S000002717)
Organism: Saccharomyces cerevisiae S288C
Type: Gene Ontology causal activity model

Annotated activities:
- GIC2 acts in establishment of cell polarity [PMID 9367980]
- GIC2 acts in positive regulation of formin-nucleated actin cable assembly [PMID 22918946]
- GIC2 acts in Cdc42 protein signal transduction [PMID 9367979]
- GIC2 acts in regulation of exit from mitosis [PMID 14734533]
- GIC2 acts in septin ring organization [PMID 16371506]
- GIC2 has phosphatidylinositol-4,5-bisphosphate binding [PMID 18387956]
- GIC2 has small GTPase binding; input CDC42 [PMID 9367980]
Other statements:
- GIC2 (located in cellular bud tip) [PMID 9367980]
- GIC2 (located in incipient cellular bud site) [PMID 9367980]
- GIC2 (located in mating projection tip) [PMID 9367980]
- GIC2 (located in plasma membrane) [PMID 18387956]